AQP1
Organism: Homo sapiens

Complexes listed under this subunit:
- AQP1 homotetramer: AQP1 x4 [CORUM, PDB; PMID 7693713; PDB:8ct2, PDB:7uze]